Caption: Biosynthetic pathway for resveratrol starting from glucose. The pathways for generating precursors of resveratrol biosynthesis such as phenylpropanoyl-CoAs and malonyl-CoA are highlighted. Dotted arrows refer to multiple steps. Genes and enzymes in blue are targets for overexpression. Genes and enzymes in red are targets for knockout or inhibition. Note that the malonate is externally supplied. DAHP Synthase, 3-deoxy- d-arabinoheptulosonate-7-phosphate (DAHP) synthase; DAHP, 3-deoxy-D arabinoheptulosonate 7- phosphate; ARO7, chorismate mutase; ARO7, chorismate mutase; tyrA/pheA, genes that encode the chorismate mutase protein; tyrB, gene that encodes the tyrosine aminotransferase; PAL, phenylalanine ammonia lyase; TAL, tyrosine ammonia-lyase; C4H, cinnamate 4-hydroxylase; PAD, phenyl acrylic acid decarboxylase; 4CL, 4-coumaroyl-coA ligase; STS, stilbene synthase; PYK, pyruvate kinase; Acetyl-CoA, acetyl-coenzyme A; ADH, alcohol dehydrogenases; fabH, gene that encodes 3-oxoacyl carrier protein synthase III; PTA, phosphate acetyltransferase; ACK, acetate kinase; ACS: acetyl-CoA synthase; Acetyl-ACP, acetyl-acyl carrier protein; ACC complex, acetyl-coA carboxylase multienzyme complex; Malonyl-CoA, malonylcoenzyme A; MatB, malonyl-CoA synthetase; MatC, malonate carrier protein; fabD, gene that encodes the malonyl-CoA-acyl carrier protein transacylase; Malonyl-ACP, malonyl-acyl carrier protein; fabB/fabF, genes that encode the beta-ketoacyl-acp synthase I/II protein.
Paper: Synthetic Biology-Driven Microbial Production of Resveratrol: Advances and Perspectives. Chao Feng, et al. Front Bioeng Biotechnol. 2022;10:833920. PMC8811299, F3
Pathway figure: Synthetic Biology-Driven Microbial Production of Resveratrol: Advances and Perspectives
